Reaction: GDP-3-dehydro-6-deoxy-alpha-D-mannose (MNXM1100545) = GDP-4-dehydro-alpha-D-rhamnose (MNXM1104155)
Mass and charge balanced.
Compounds:
- GDP-3-dehydro-6-deoxy-alpha-D-mannose (MNXM1100545; metacycM:CPD-17205), C16H21N5O15P2, charge -2, SMILES C[C@H]1O[C@H](OP(=O)([O-])OP(=O)([O-])OC[C@H]2O[C@@H](N3C=NC4=C3N=C(N)NC4=O)[C@H](O)[C@@H]2O)[C@@H](O)C(=O)[C@@H]1O
- GDP-4-dehydro-alpha-D-rhamnose (MNXM1104155; chebi:57964), C16H21N5O15P2, charge -2, SMILES C[C@H]1O[C@H](OP(=O)([O-])OP(=O)([O-])OC[C@H]2O[C@@H](N3C=NC4=C3N=C(N)NC4=O)[C@H](O)[C@@H]2O)[C@@H](O)[C@@H](O)C1=O

The same reaction in each source database:
- MetaCyc: GDP-4-dehydro-alpha-D-rhamnose => GDP-3-dehydro-6-deoxy-alpha-D-mannose
- ModelSEED: GDP-4-dehydro-D-rhamnose = GDP-3-dehydro-6-deoxy-alpha-D-mannose

Names: GDP-4-dehydro-6-deoxy-mannose-3,4-isomerase

Source identifiers: MetaCyc RXN-15969, ModelSEED rxn44801
MetaNetX MNXR119742
